Possible Homo sapiens genes, matched automatically to the figure's text: ICE1

Caption: Every circular node represents a biological element in the drought signaling pathway. Every edge or black arrow represents the causal biological relationship between the nodes. Associated with every node is a θ parameter that represents the local probability distribution of the node.
Paper: Detecting drought regulators using stochastic inference in Bayesian networks. Aditya Lahiri, et al. PLoS One. 2021;16(8):e0255486. PMC8367000, F2
Pathway figure: Bayesian network model of drought signaling pathway
